Dioxin degradation in Streptomyces albus J1074
Subsystem of Salb-GEM, a genome-scale metabolic model of Streptomyces albus J1074. It holds 1 reaction and 1 gene.
The model file names no subsystems; reactions are grouped by the subsystem or pathway that their identifiers have in BiGG, VMH, KEGG or MetaCyc, so a group may be only a fragment of its pathway.

reaction | equation | compartment | EC | gene rule | PMID
ACALD: acetaldehyde:NAD+ oxidoreductase (CoA-acetylating) | Acetaldehyde + CoA + NAD+ ⇌ Acetyl-CoA + H+ + NADH | cytoplasm | 1.2.1.10 | XNR_3458 | -